OR1S1 (olfactory receptor, family 1, subfamily S, member 1)
Signalling relations curated in SPIKE. Organism: Homo sapiens.

- Member of: Olfactory receptors-F1 (family)